Pathway figure: Activated and deactivated WNT pathway
Paper: Parkinson’s Disease: Potential Actions of Lithium by Targeting the WNT/β-Catenin Pathway, Oxidative Stress, Inflammation and Glutamatergic Pathway. Alexandre Vallée, et al. Cells. 2021 Feb;10(2):230. PMC7911116, Figure 1
Candidate Homo sapiens genes, from OCR of the figure and alias matching: LRP6, LRP5, GSK3B, APC, CTNNB1
